Type: chemical
Organism: Homo sapiens

Targets:
- [this chemical] up-regulates the activity of CHRM1 by chemical activation. PMID 9399977
- [this chemical] up-regulates the activity of CHRM2 by chemical activation. PMID 9399977
- [this chemical] up-regulates the activity of CHRM3 by chemical activation. PMID 9399977
- [this chemical] up-regulates the activity of CHRM4 by chemical activation. PMID 9399977

Regulator: sabcomeline
Identifier: CHEBI:134846